Altersolanol A
KEGG compound C10296

Properties
Formula: C16H16O8
Exact mass: 336.0845
Mol weight: 336.29

Cross-references
CAS: 22268-16-2
PubChem: 12482
ChEBI: 2615
KNApSAcK: C00002791
J-GLOBAL: J16.205A
